Pathway figure: ERB Regulation of Gonadotropin Responses during Folliculogenesis
Paper: ERβ Regulation of Gonadotropin Responses during Folliculogenesis. Eun B. Lee, et al. Int J Mol Sci. 2021 Oct;22(19):10348. PMC8508937, F3
Candidate Homo sapiens genes, from OCR of the figure and alias matching: FSHR, APPL1, CYP19A1, LHCGR
Candidate Mus musculus genes, from OCR of the figure and alias matching: ac, gs, Gs, Fshr, Appl1, ras, Cyp19a1, Lhcgr

Caption: FSH signaling in the ovarian follicles. FSH signaling is necessary for the development of follicles during preantral to antral transition. Binding of FSH to FSHR can activate GCs in both a cAMP-dependent and independent manner. Upon FSH binding, FSHR recruits Gs and AC, leading to activation of the cyclic AMP/protein kinase A (cAMP/PKA) pathway. Alternatively, PI3K/AKT can be activated upon FSHR interaction with APPL1. Through phosphorylation, PI3K/AKT directly inhibits FOXO1A, which leads to upregulation of FOXO-regulated genes involved in cell proliferation. In addition, PI3K/AKT activation of Ca2+ channel leads to an increase in intracellular calcium concentration, which is crucial for follicle selection and dominance. PI3K/AKT can also activate the RAS/RAF/MEK singling that plays an important role in the induction of Fshr, Lhcgr, Cyp19a1 expression, gap junction formation, steroidogenesis, and inhibition of apoptosis.
